A drug group

## Class
Neuropsychiatric agent
DG01478  Dopamine antagonist
DG01474  Dopamine D2-receptor antagonist
DG03200  Antipsychotic agent
DG01940  Butyrophenone derivative
Metabolizing enzyme substrate
DG01644  CYP2D6 substrate
DG01633  CYP3A/CYP3A4 substrate
DG02913  CYP3A4 substrate

The drug group described above: Haloperidol
KEGG drug group DG00885

## Members
D00136  Haloperidol (JP19/USP/INN)  <JP/US>
D01898  Haloperidol decanoate (JAN/USP)  <JP/US>
D08035  Haloperidol lactate  <US>

## Comment
ATC code: N05AD01
